Ketamine
Simiiformes sp., Comparative Toxicogenomics Database, MeSH D007649

Effects on cell and tissue processes:
- Ketamine results in increased apoptotic process (PMID 18990467)
